Organism: Homo sapiens
Source: DisGeNet, disease

Members (3):
- CDKN2A, TP53, WNT7A

Category: Genitourinary Cancer